MRPL30 (Homo sapiens): relations recorded in Comparative Toxicogenomics Database
This database curates links between chemicals and genes. Its gene-to-gene pairs are inferred by rule, often only because both genes are linked to the same chemical, so the cited papers may not show a direct effect.

MRPL30 has its state changed by AQP7 [PMID 11972053, 32406909]; AQP9 [PMID 11972053, 19341753, 32406909]; AS3MT [PMID 28537708, 32406909]; CTSL [PMID 23968587, 32406909]; GSTO1 [PMID 16930657, 32406909]; PNP [PMID 12928150, 19248796, 32406909]; SLCO1B1 [PMID 16479312, 32406909].
MRPL30 is affected by (-)-demecolcine [PMID 23649840]; 17beta-estradiol [PMID 19167446]; 4,4'-sulfonyldiphenol [PMID 34186270]; Arsenic Trioxide [PMID 20458559]; Vincristine [PMID 23649840]; acrylamide [PMID 32763439]; arsenite(3-) [PMID 32406909]; benzo[a]pyrene diol epoxide I [PMID 20018196]; bisphenol A [PMID 34186270]; bortezomib [PMID 20977926]; cadmium atom [PMID 35301059]; diallyl trisulfide [PMID 34995734]; formaldehyde [PMID 23649840]; kojic acid [PMID 16595896]; lipopolysaccharide [PMID 31059760]; methylmercury chloride [PMID 28001369]; niclosamide [PMID 36318118]; paracetamol [PMID 31059760]; testosterone [PMID 33359661]; trichostatin A [PMID 24935251]; valproic acid [PMID 23179753]; vorinostat [PMID 27188386].
MRPL30 is in a complex with G3BP1.